COPB1: innate immunity interactions
Curated in InnateDB. Organism: Homo sapiens.

- COPB1 interacts with Stat3 (physical association). pull down, epithelial cell, embryonic kidney cell line, PMID 24013128
- ERBB2IP physically interacts with COPB1 (physical interaction). peptide array, PMID 15123239; unspecified method, PMID 15123239
- EZH2 interacts with COPB1 (physical association). anti bait coimmunoprecipitation, epithelial cell, prostate gland, PMID 24457600; affinity chromatography technology, PMID 24457600
- RNF2 interacts with COPB1 (physical association). anti bait coimmunoprecipitation, epithelial cell, prostate gland, PMID 24457600; affinity chromatography technology, PMID 24457600
- SNTA1 physically interacts with COPB1 (physical interaction). peptide array, PMID 15123239; unspecified method, PMID 15123239